# as-bsrH regulon

Organism: Bacillus subtilis 168
Source: SubtiWiki

antisense RNA

Targets (2):
Operon bsrH-ratA
  - bsrH (BSU_26055), independent transcript: antisense RNA
  - ratA (BSU_misc_RNA_81), antitoxin RNA: antisense RNA

Locus: BSU_misc_RNA_92
